MNXR201101: reaction in the MetaNetX namespace

Reaction: all-trans-10'-apo-beta-carotenal (MNXM116056) + (3R)-hydroxy-beta-ionone (MNXM1370186) = beta-cryptoxanthin (MNXM729605) + O2 (MNXM735438)
Mass and charge balanced.
Compounds:
- all-trans-10'-apo-beta-carotenal (MNXM116056; chebi:53153), C27H36O, charge 0, SMILES CC1=C(/C=C/C(C)=C/C=C/C(C)=C/C=C/C=C(C)/C=C/C=O)C(C)(C)CCC1
- (3R)-hydroxy-beta-ionone (MNXM1370186; chebi:53173), C13H20O2, charge 0, SMILES CC(=O)/C=C/C1=C(C)C[C@@H](O)CC1(C)C
- beta-cryptoxanthin (MNXM729605; chebi:10362), C40H56O, charge 0, SMILES CC1=C(/C=C/C(C)=C/C=C/C(C)=C/C=C/C=C(C)/C=C/C=C(C)/C=C/C2=C(C)C[C@@H](O)CC2(C)C)C(C)(C)CCC1
- O2 (MNXM735438; chebi:15379), O2, charge 0, SMILES O=O

The same reaction in each source database:
- Rhea 68440: beta-cryptoxanthin + O2 = all-trans-10'-apo-beta-carotenal + (3R)-hydroxy-beta-ionone
